ASP transport in Acinetobacter baumannii AYE
Subsystem of Curated model of A. baumannii AYE (BioModels MODEL2406250007), a genome-scale metabolic model of Acinetobacter baumannii AYE. It holds 2 reactions and 5 genes.

reaction | equation | compartment | EC | gene rule | PMID
L aspartate reversible transport via proton symport | L-Aspartate [extracellular space] + H+ [extracellular space] => L-Aspartate [cytosol] + H+ [cytosol] | several | - | ABAYE_RS16630 | -
L-aspartate transport via ABC system | L-Aspartate [extracellular space] + ATP [cytosol] + H2O [cytosol] => ADP [cytosol] + L-Aspartate [cytosol] + H+ [cytosol] + Phosphate [cytosol] | several | 3.6.3.21 | artP [ABAYE_RS10970] and ABAYE_RS10980 and ABAYE_RS10985 and ABAYE_RS10975 | -

Genes: ABAYE_RS16630, artP, ABAYE_RS10980, ABAYE_RS10985, ABAYE_RS10975